# Bernard-Soulier Syndrome, Type B
Organism: Homo sapiens
Source: DisGeNet, disease

Members (3):
GP1BA, GP1BB, GP9